Relations of Homo sapiens MAPK1 in NCI Pathway Interaction Database, through Pathway Commons
Pathway Commons derived these pairs by rule from the database's reactions. Any PMIDs belong to those reactions, and may not test the pair.

MAPK1 has its phosphorylation controlled by PTPN7 [PMID 1381507, 8376945, 10206983, 16210616].
MAPK1 has its state changed by PTPN7 [PMID 1381507, 8376945, 10206983, 10702794, 16210616].